Ortholog: mitogen-activated protein kinase kinase kinase 12
KEGG ortholog K04423
Symbol: MAP3K12, MUK
EC: 2.7.11.25

Pathways
MAPK signaling pathway (map04010)

Functional classification
KEGG Orthology (KO) > Brite Hierarchies > Protein families: metabolism > Protein kinases
Enzymes > 2. Transferases > 2.7  Transferring phosphorus-containing groups > 2.7.11  Protein-serine/threonine kinases > 2.7.11.25  mitogen-activated protein kinase kinase kinase
Protein kinases > Serine/threonine kinases: TKL group > MLK family

Genes in model organisms
Homo sapiens (human): MAP3K12
Mus musculus (house mouse): Map3k12
Rattus norvegicus (rat): Map3k12
Danio rerio (zebrafish): map3k12

Cross-references
GO: 0004709

References
Craig EA et al. MAP3Ks as central regulators of cell fate during development. Dev Dyn 237:3102-14 (2008) doi:10.1002/dvdy.21750
